MNXR200527: reaction in the MetaNetX namespace

Reaction: 2 PMF (MNXM01) [side 1] + an electron-transfer quinol (MNXM162252) [side 2] = 2 PMF (MNXM01) [side 2] + an electron-transfer quinone (MNXM2824) [side 2] + 2 e(-) (MNXM861) [side 2]
Not balanced or not checked. Transport between compartments.
Compounds:
- PMF (MNXM01; mnx:PMF), H, charge 1, SMILES [H+]
- an electron-transfer quinol (MNXM162252; metacycM:ETR-Quinols), C6H2O2*4, charge 0, SMILES [*]C1=C([*])C(O)=C([*])C([*])=C1O
- an electron-transfer quinone (MNXM2824; metacycM:ETR-Quinones), C6O2*4, charge 0, SMILES [*]C1=C([*])C(=O)C([*])=C([*])C1=O
- e(-) (MNXM861; chebi:10545)

The same reaction in each source database:
- MetaCyc RXN-24078: an electron-transfer quinone [inside] + 4 H+ [inside] + 2 E- [inside] => an electron-transfer quinol [inside] + 2 H+ [outside]
